# HLA-DOA
Organism: Homo sapiens

Complexes listed under this subunit:
1. Class II MHC: HLA-DOA, HLA-DOB [SIGNOR]
2. Class II MHC: HLA-DOA, HLA-DMB [SIGNOR]
3. Class II MHC: HLA-DQB1, HLA-DOA [SIGNOR]
4. Class II MHC: HLA-DPB1, HLA-DOA [SIGNOR]
5. Class II MHC: HLA-DQB2, HLA-DOA [SIGNOR]
6. Class II MHC: HLA-DOA, HLA-DRB4 [SIGNOR]
7. Class II MHC: HLA-DOA, HLA-DRB3 [SIGNOR]
8. Class II MHC: HLA-DOA, HLA-DRB5 [SIGNOR]
9. HLA-DOA x2, HLA-DOB x2, HLA-DMB x2, Q6ICR9 x2 [PDB; PDB:4i0p]